LINC00856 (Homo sapiens): relations recorded in Comparative Toxicogenomics Database

LINC00856 is affected by Aflatoxin B2 alpha [PMID 30157460]; S-(1,2-dichlorovinyl)-L-cysteine [PMID 35811015].